Valine, leucine and isoleucine biosynthesis in an organism that the file does not name
Subsystem of OptFlux repository model iCyc792, a genome-scale metabolic model of an organism that the file does not name. It holds 16 reactions and 10 genes.
The model file names no subsystems; reactions are grouped by the subsystem or pathway that their identifiers have in BiGG, VMH, KEGG or MetaCyc, so a group may be only a fragment of its pathway.

- D-Citramalate ⇌ H2O + Citraconate in the cytosol. (R)-2-Methylmalate hydro-lyase (EC 4.2.1.35), encoded by PCC7424_0849 and PCC7424_3629.
- H2O + Citraconate ⇌ D-erythro-3-Methylmalate in the cytosol. 2-methylmaleate hydro-lyase (EC 4.2.1.35), encoded by PCC7424_0849 and PCC7424_3629.
- NAD + D-erythro-3-Methylmalate → NADH + CO2 + 2-Oxobutyrate in the cytosol. erythro methyl malate dehydrogenase (EC 1.1.1.85), encoded by PCC7424_4657.
- Pyruvate + H+ + 2-Oxobutyrate → CO2 + 2-Aceto-2-hydroxybutanoate in the cytosol. 2-aceto-2-hydroxybutanoate synthase (EC 2.2.1.6), encoded by PCC7424_0688 and PCC7424_4988 and PCC7424_1457.
- 2-Aceto-2-hydroxybutanoate ⇌ (R)-3-Hydroxy-3-methyl-2-oxopentanoate in the cytosol. (S)-2-Aceto-2-hydroxybutanoate:NADP+ oxidoreductase (isomerizing) (EC 1.1.1.86), encoded by PCC7424_2051.
- H+ + NADPH + (R)-3-Hydroxy-3-methyl-2-oxopentanoate → NADP + 2,3-Dihydroxy-3-methylvalerate in the cytosol. (R)-2,3-Dihydroxy-3-methylpentanoate:NADP+ oxidoreductase (EC 1.1.1.86), encoded by PCC7424_2051.
- 2,3-Dihydroxy-3-methylvalerate → H2O + 3MOP in the cytosol. (R)-2,3-Dihydroxy-3-methylpentanoate hydro-lyase (EC 4.2.1.9), encoded by PCC7424_2821.
- 2-Ethyl-2-hydroxysuccinate ⇌ H2O + cpd2e2be in the cytosol. (R)-2-Ethylmalate hydro-lyase (EC 4.2.1.35), encoded by PCC7424_0849 and PCC7424_3629.
- H2O + cpd2e2be ⇌ 2-Ethyl-3-hydroxysuccinate in the cytosol. 2-Ethylmaleate hydro-lyase (EC 4.2.1.35), encoded by PCC7424_0849 and PCC7424_3629.
- H2O + Acetyl-CoA + 3-Methyl-2-oxobutanoate → H+ + CoA + 2-Isopropylmalate in the cytosol. 3-Carboxy-3-hydroxy-4-methylpentanoate 3-methyl-2-oxobutanoate-lyase (EC 2.3.3.13), encoded by (PCC7424_3413) or (PCC7424_1126).
- 2-Isopropylmalate ⇌ H2O + 2-Isopropylmaleate in the cytosol. 2-Isopropylmalate hydro-lyase (EC 4.2.1.33), encoded by PCC7424_0849 and PCC7424_3629.
- 3-Isopropylmalate ⇌ H2O + 2-Isopropylmaleate in the cytosol. 3-Isopropylmalate hydro-lyase (EC 4.2.1.33), encoded by PCC7424_0849 and PCC7424_3629.
- NAD + 3-Isopropylmalate → NADH + H+ + 2-isopropyl-3-oxosuccinate in the cytosol. 3-Isopropylmalate:NAD+ oxidoreductase (EC 1.1.1.85), encoded by PCC7424_4657.
- H+ + 2-isopropyl-3-oxosuccinate → CO2 + 4MOP in the cytosol. 2-Oxo-4-methyl-3-carboxypentanoate decarboxylation, no gene assigned.
- H+ + NADPH + 2-Oxo-3-hydroxyisovalerate → NADP + 2,3-Dihydroxy-isovalerate in the cytosol. (R)-2,3-Dihydroxy-3-methylbutanoate:NADP+ oxidoreductase (EC 1.1.1.86), encoded by PCC7424_2051.
- H2O + Pyruvate + Acetyl-CoA → H+ + CoA + Citramalate in the cytosol. Citramalate synthase (EC 2.3.1.182), encoded by PCC7424_3413 or PCC7424_1126.

Genes: PCC7424_0849, PCC7424_3629, PCC7424_4657, PCC7424_3413, PCC7424_1126, PCC7424_2051, PCC7424_2821, PCC7424_0688, PCC7424_4988, PCC7424_1457